# The Pentraxin (Pentraxin) Family (TC 1.C.92)

Transporter Classification Database family. Class 1: Channels/Pores; subclass 1.C: Pore-Forming Toxins (Proteins and Peptides). 3 transport systems.

1.C.92.1.1  C-reactive protein 1.1 precursor, CRP1.1AnimalsCRP1.1 of Limulus polyphemus (P06205)
Substrates: molecule
Protein: P06205 - C-reactive protein 1.1 - Limulus polyphemus (Atlantic horseshoe crab) - 1 TMS - Secreted
Structures: 1LIM
PMIDs: 3015932, 2426265, 7881902
Pfam: PF00354

1.C.92.1.2  Serum amyloid P component precursor, SAP (223aas)AnimalsSAP of Homo sapiens (P02743)
Substrates: molecule
Protein: APCS (P02743) - Serum amyloid P-component - Homo sapiens (Human) - Secreted
Structures: 1GYK, 1LGN, 1SAC, 2A3W, 2A3X, 2A3Y, 2W08, 3D5O, 3KQR, 4AVS, 4AVT, 4AVV, 4AYU
OMIM: 104770
PMIDs: 2987268, 3029048, 16710414, 15489334, 4055725, 81686, 8202534, 15174148, 16335952, 19413330, 19159218, 8114934, 9217261, 16959974
Pfam: PF00354

1.C.92.1.3  Neuronal pentraxin receptor-1 (NPR1) of 432 aas and 1 or 2 N-terminal TMSs. May be involved in mediating uptake of synaptic material during synapse remodeling or in mediating the synaptic clustering of AMPA glutamate receptors at a subset of excitatory synapses. NPR is a potent inducer of both excitatory and inhibitory heterologous synapses; knockdown of NPR in cultured neurons decreases the density of both excitatory and inhibitory synapses (Lee et al. 2017). NPR1 is an auxiliary subunit of AMPA receptors (Matthews et al. 2021).
Example: NPR1 of Homo sapiens
Protein: NPTX1 (Q15818) - Neuronal pentraxin-1 - Homo sapiens (Human) - 1 TMS - Cytoplasmic vesicle
Structures: 6YPE